MNXR167929: reaction in the MetaNetX namespace

Reaction: hexadecanoate (MNXM108) + 1-(5Z,8Z,11Z,14Z-eicosatetraenoyl)-sn-glycero-3-phosphocholine (MNXM167078) + H(+) (MNXM1) = 1-(5Z,8Z,11Z,14Z-eicosatetraenoyl)-2-hexadecanoyl-sn-glycero-3-phosphocholine (MNXM70184) + H2O (WATER)
Mass and charge balanced.
Compounds:
- hexadecanoate (MNXM108; chebi:7896), C16H31O2, charge -1, SMILES CCCCCCCCCCCCCCCC(=O)[O-]
- 1-(5Z,8Z,11Z,14Z-eicosatetraenoyl)-sn-glycero-3-phosphocholine (MNXM167078; chebi:74344), C28H50NO7P, charge 0, SMILES CCCCC/C=C\C/C=C\C/C=C\C/C=C\CCCC(=O)OC[C@@H](O)COP(=O)([O-])OCC[N+](C)(C)C
- H(+) (MNXM1; mnx:PROTON), H, charge 1, SMILES [H+]
- 1-(5Z,8Z,11Z,14Z-eicosatetraenoyl)-2-hexadecanoyl-sn-glycero-3-phosphocholine (MNXM70184; chebi:77694), C44H80NO8P, charge 0, SMILES CCCCC/C=C\C/C=C\C/C=C\C/C=C\CCCC(=O)OC[C@H](COP(=O)([O-])OCC[N+](C)(C)C)OC(=O)CCCCCCCCCCCCCCC
- H2O (WATER; mnx:WATER), H2O, charge 0, SMILES [H]O[H]

The same reaction in each source database:
- Rhea 41071: 1-(5Z,8Z,11Z,14Z-eicosatetraenoyl)-2-hexadecanoyl-sn-glycero-3-phosphocholine + H2O = 1-(5Z,8Z,11Z,14Z-eicosatetraenoyl)-sn-glycero-3-phosphocholine + hexadecanoate + H(+)
